MNXR103853: Microsomal Epoxide Hydrolase

Reaction: 12,13-dihydroxy-(9Z)-octadecenoate (MNXM1370724) = (12R,13S)-epoxy-(9Z)-octadecenoate (MNXM91839) + H2O (WATER)
Mass and charge balanced.
EC numbers: 3.3.2.-; 3.3.2.10 (soluble epoxide hydrolase)

The same reaction in each source database:
- BiGG RE3258C (Microsomal Epoxide Hydrolase): 12,13-hydroxyoctadec-9(Z)-enoate = H2O H2O + 12(13)-EpOME
- BiGG RE3258R (RE3258): 12,13-hydroxyoctadec-9(Z)-enoate = H2O H2O + 12(13)-EpOME
- KEGG R07121 (12(13)-EpOME hydrolase): 12(13)-EpOME + H2O <=> 12,13-DHOME
- MetaCyc RXN-12134: vernolate + H2O => 12,13-DiHOME
- Rhea 44036: 12,13-epoxy-(9Z)-octadecenoate + H2O = 12,13-dihydroxy-(9Z)-octadecenoate
- SABIO-RK 7624: H2O + 12(13)-EpOME = 12,13-DHOME
- ModelSEED rxn04924 (12(13)-EpOME hydrolase; R07121): H2O + 12(13)-EpOME = 12,13-DHOA
- ModelSEED rxn39788 (12(13)-EpOME hydrolase): H2O + Vernolic acid = 12,13-DHOA
